Organism: Homo sapiens

Regulation collected from pathway and interaction resources:
BIRC6+RPS27A complex activates [this gene product] [SIGNOR; PMID 34199813]
BIRC6+UBA52 complex activates [this gene product] [SIGNOR; PMID 34199813]
BIRC6+UBB complex activates [this gene product] [SIGNOR; PMID 34199813]
BIRC6+UBC complex activates [this gene product] [SIGNOR; PMID 34199813]
MYC (Myc proto-oncogene protein) activates [this gene product] [SPIKE; PMID 17093053]
RPS27A+UBE2A complex activates [this gene product] [SIGNOR; PMID 34199813]
RPS27A+UBE2B complex activates [this gene product] [SIGNOR; PMID 34199813]
RPS27A+UBE2C complex activates [this gene product] [SIGNOR; PMID 34199813]
RPS27A+UBE2D1 complex activates [this gene product] [SIGNOR; PMID 34199813]
RPS27A+UBE2D2 complex activates [this gene product] [SIGNOR; PMID 34199813]
RPS27A+UBE2D3 complex activates [this gene product] [SIGNOR; PMID 34199813]
RPS27A+UBE2D4 complex activates [this gene product] [SIGNOR; PMID 34199813]
RPS27A+UBE2E1 complex activates [this gene product] [SIGNOR; PMID 34199813]
RPS27A+UBE2E2 complex activates [this gene product] [SIGNOR; PMID 34199813]
RPS27A+UBE2E3 complex activates [this gene product] [SIGNOR; PMID 34199813]
RPS27A+UBE2G1 complex activates [this gene product] [SIGNOR; PMID 34199813]
RPS27A+UBE2G2 complex activates [this gene product] [SIGNOR; PMID 34199813]
RPS27A+UBE2H complex activates [this gene product] [SIGNOR; PMID 34199813]
RPS27A+UBE2I complex activates [this gene product] [SIGNOR; PMID 34199813]
RPS27A+UBE2J1 complex activates [this gene product] [SIGNOR; PMID 34199813]
RPS27A+UBE2J2 complex activates [this gene product] [SIGNOR; PMID 34199813]
RPS27A+UBE2K complex activates [this gene product] [SIGNOR; PMID 34199813]
RPS27A+UBE2L3 complex activates [this gene product] [SIGNOR; PMID 34199813]
RPS27A+UBE2L5 complex activates [this gene product] [SIGNOR; PMID 34199813]
RPS27A+UBE2L6 complex activates [this gene product] [SIGNOR; PMID 34199813]
RPS27A+UBE2M complex activates [this gene product] [SIGNOR; PMID 34199813]
RPS27A+UBE2N complex activates [this gene product] [SIGNOR; PMID 34199813]
RPS27A+UBE2NL complex activates [this gene product] [SIGNOR; PMID 34199813]
RPS27A+UBE2Q1 complex activates [this gene product] [SIGNOR; PMID 34199813]
RPS27A+UBE2Q2 complex activates [this gene product] [SIGNOR; PMID 34199813]
RPS27A+UBE2R2 complex activates [this gene product] [SIGNOR; PMID 34199813]
RPS27A+UBE2S complex activates [this gene product] [SIGNOR; PMID 34199813]
RPS27A+UBE2T complex activates [this gene product] [SIGNOR; PMID 34199813]
RPS27A+UBE2U complex activates [this gene product] [SIGNOR; PMID 34199813]
RPS27A+UBE2V1 complex activates [this gene product] [SIGNOR; PMID 34199813]
RPS27A+UBE2V2 complex activates [this gene product] [SIGNOR; PMID 34199813]
RPS27A+UBE2W complex activates [this gene product] [SIGNOR; PMID 34199813]
RPS27A+UBE2Z complex activates [this gene product] [SIGNOR; PMID 34199813]
UBA52+UBE2A complex activates [this gene product] [SIGNOR; PMID 34199813]
UBA52+UBE2B complex activates [this gene product] [SIGNOR; PMID 34199813]
UBA52+UBE2C complex activates [this gene product] [SIGNOR; PMID 34199813]
UBA52+UBE2D1 complex activates [this gene product] [SIGNOR; PMID 34199813]
UBA52+UBE2D2 complex activates [this gene product] [SIGNOR; PMID 34199813]
UBA52+UBE2D3 complex activates [this gene product] [SIGNOR; PMID 34199813]
UBA52+UBE2D4 complex activates [this gene product] [SIGNOR; PMID 34199813]
UBA52+UBE2E1 complex activates [this gene product] [SIGNOR; PMID 34199813]
UBA52+UBE2E2 complex activates [this gene product] [SIGNOR; PMID 34199813]
UBA52+UBE2E3 complex activates [this gene product] [SIGNOR; PMID 34199813]
UBA52+UBE2G1 complex activates [this gene product] [SIGNOR; PMID 34199813]
UBA52+UBE2G2 complex activates [this gene product] [SIGNOR; PMID 34199813]
UBA52+UBE2H complex activates [this gene product] [SIGNOR; PMID 34199813]
UBA52+UBE2I complex activates [this gene product] [SIGNOR; PMID 34199813]
UBA52+UBE2J1 complex activates [this gene product] [SIGNOR; PMID 34199813]
UBA52+UBE2J2 complex activates [this gene product] [SIGNOR; PMID 34199813]
UBA52+UBE2K complex activates [this gene product] [SIGNOR; PMID 34199813]
UBA52+UBE2L3 complex activates [this gene product] [SIGNOR; PMID 34199813]
UBA52+UBE2L5 complex activates [this gene product] [SIGNOR; PMID 34199813]
UBA52+UBE2L6 complex activates [this gene product] [SIGNOR; PMID 34199813]
UBA52+UBE2M complex activates [this gene product] [SIGNOR; PMID 34199813]
UBA52+UBE2N complex activates [this gene product] [SIGNOR; PMID 34199813]
UBA52+UBE2NL complex activates [this gene product] [SIGNOR; PMID 34199813]
UBA52+UBE2Q1 complex activates [this gene product] [SIGNOR; PMID 34199813]
UBA52+UBE2Q2 complex activates [this gene product] [SIGNOR; PMID 34199813]
UBA52+UBE2R2 complex activates [this gene product] [SIGNOR; PMID 34199813]
UBA52+UBE2S complex activates [this gene product] [SIGNOR; PMID 34199813]
UBA52+UBE2T complex activates [this gene product] [SIGNOR; PMID 34199813]
UBA52+UBE2U complex activates [this gene product] [SIGNOR; PMID 34199813]
UBA52+UBE2V1 complex activates [this gene product] [SIGNOR; PMID 34199813]
UBA52+UBE2V2 complex activates [this gene product] [SIGNOR; PMID 34199813]
UBA52+UBE2W complex activates [this gene product] [SIGNOR; PMID 34199813]
UBA52+UBE2Z complex activates [this gene product] [SIGNOR; PMID 34199813]
UBB+UBE2A complex activates [this gene product] [SIGNOR; PMID 34199813]
UBB+UBE2B complex activates [this gene product] [SIGNOR; PMID 34199813]
UBB+UBE2C complex activates [this gene product] [SIGNOR; PMID 34199813]
UBB+UBE2D1 complex activates [this gene product] [SIGNOR; PMID 34199813]
UBB+UBE2D2 complex activates [this gene product] [SIGNOR; PMID 34199813]
UBB+UBE2D3 complex activates [this gene product] [SIGNOR; PMID 34199813]
UBB+UBE2D4 complex activates [this gene product] [SIGNOR; PMID 34199813]
UBB+UBE2E1 complex activates [this gene product] [SIGNOR; PMID 34199813]
UBB+UBE2E2 complex activates [this gene product] [SIGNOR; PMID 34199813]
UBB+UBE2E3 complex activates [this gene product] [SIGNOR; PMID 34199813]
UBB+UBE2G1 complex activates [this gene product] [SIGNOR; PMID 34199813]
UBB+UBE2G2 complex activates [this gene product] [SIGNOR; PMID 34199813]
UBB+UBE2H complex activates [this gene product] [SIGNOR; PMID 34199813]
UBB+UBE2I complex activates [this gene product] [SIGNOR; PMID 34199813]
UBB+UBE2J1 complex activates [this gene product] [SIGNOR; PMID 34199813]
UBB+UBE2J2 complex activates [this gene product] [SIGNOR; PMID 34199813]
UBB+UBE2K complex activates [this gene product] [SIGNOR; PMID 34199813]
UBB+UBE2L3 complex activates [this gene product] [SIGNOR; PMID 34199813]
UBB+UBE2L5 complex activates [this gene product] [SIGNOR; PMID 34199813]
UBB+UBE2L6 complex activates [this gene product] [SIGNOR; PMID 34199813]
UBB+UBE2M complex activates [this gene product] [SIGNOR; PMID 34199813]
UBB+UBE2N complex activates [this gene product] [SIGNOR; PMID 34199813]
UBB+UBE2NL complex activates [this gene product] [SIGNOR; PMID 34199813]
UBB+UBE2Q1 complex activates [this gene product] [SIGNOR; PMID 34199813]
UBB+UBE2Q2 complex activates [this gene product] [SIGNOR; PMID 34199813]
UBB+UBE2R2 complex activates [this gene product] [SIGNOR; PMID 34199813]
UBB+UBE2S complex activates [this gene product] [SIGNOR; PMID 34199813]
UBB+UBE2T complex activates [this gene product] [SIGNOR; PMID 34199813]
UBB+UBE2U complex activates [this gene product] [SIGNOR; PMID 34199813]
UBB+UBE2V1 complex activates [this gene product] [SIGNOR; PMID 34199813]
UBB+UBE2V2 complex activates [this gene product] [SIGNOR; PMID 34199813]
UBB+UBE2W complex activates [this gene product] [SIGNOR; PMID 34199813]
UBB+UBE2Z complex activates [this gene product] [SIGNOR; PMID 34199813]
UBC+UBE2A complex activates [this gene product] [SIGNOR; PMID 34199813]
UBC+UBE2B complex activates [this gene product] [SIGNOR; PMID 34199813]
UBC+UBE2C complex activates [this gene product] [SIGNOR; PMID 34199813]
UBC+UBE2D1 complex activates [this gene product] [SIGNOR; PMID 34199813]
UBC+UBE2D2 complex activates [this gene product] [SIGNOR; PMID 34199813]
UBC+UBE2D3 complex activates [this gene product] [SIGNOR; PMID 34199813]
UBC+UBE2D4 complex activates [this gene product] [SIGNOR; PMID 34199813]
UBC+UBE2E1 complex activates [this gene product] [SIGNOR; PMID 34199813]
UBC+UBE2E2 complex activates [this gene product] [SIGNOR; PMID 34199813]
UBC+UBE2E3 complex activates [this gene product] [SIGNOR; PMID 34199813]
UBC+UBE2G1 complex activates [this gene product] [SIGNOR; PMID 34199813]
UBC+UBE2G2 complex activates [this gene product] [SIGNOR; PMID 34199813]
UBC+UBE2H complex activates [this gene product] [SIGNOR; PMID 34199813]
UBC+UBE2I complex activates [this gene product] [SIGNOR; PMID 34199813]
UBC+UBE2J1 complex activates [this gene product] [SIGNOR; PMID 34199813]
UBC+UBE2J2 complex activates [this gene product] [SIGNOR; PMID 34199813]
UBC+UBE2K complex activates [this gene product] [SIGNOR; PMID 34199813]
UBC+UBE2L3 complex activates [this gene product] [SIGNOR; PMID 34199813]
UBC+UBE2L5 complex activates [this gene product] [SIGNOR; PMID 34199813]
UBC+UBE2L6 complex activates [this gene product] [SIGNOR; PMID 34199813]
UBC+UBE2M complex activates [this gene product] [SIGNOR; PMID 34199813]
UBC+UBE2N complex activates [this gene product] [SIGNOR; PMID 34199813]
UBC+UBE2NL complex activates [this gene product] [SIGNOR; PMID 34199813]
UBC+UBE2Q1 complex activates [this gene product] [SIGNOR; PMID 34199813]
UBC+UBE2Q2 complex activates [this gene product] [SIGNOR; PMID 34199813]
UBC+UBE2R2 complex activates [this gene product] [SIGNOR; PMID 34199813]
UBC+UBE2S complex activates [this gene product] [SIGNOR; PMID 34199813]
UBC+UBE2T complex activates [this gene product] [SIGNOR; PMID 34199813]
UBC+UBE2U complex activates [this gene product] [SIGNOR; PMID 34199813]
UBC+UBE2V1 complex activates [this gene product] [SIGNOR; PMID 34199813]
UBC+UBE2V2 complex activates [this gene product] [SIGNOR; PMID 34199813]
UBC+UBE2W complex activates [this gene product] [SIGNOR; PMID 34199813]
UBC+UBE2Z complex activates [this gene product] [SIGNOR; PMID 34199813]

Intercellular roles and location: intracellular

Target: ZNF598
Identifier: Q86UK7
Protein name: E3 ubiquitin-protein ligase ZNF598